# (GlcNAc)3 (Man)5
KEGG glycan G01101

Properties:
- Mass: 1438.3
- Composition: (GlcNAc)3 (Man)5

Cross-references:
- CCSD
- :
- 1559
- 10729
- 20498
- 21821
- 31030
- 32347
- 33016
- 38285
- 38543
- 40677
- GlyTouCan:
- G38297TU
- JCGGDB:
- JCGG-STR008515
